Edn1
Organism: Rattus norvegicus
Protein name: Endothelin-1

Receptors in cell-cell communication lists:
Ednra (Endothelin-1 receptor): listed by ConnectomeDB2025; PMID 10770212, 7647976, 9082970
Ednrb (Endothelin receptor type B): listed by ConnectomeDB2025; inferred from the human pair; PMID 12972292, 1713452, 2175397, 7524189